Stimuli-sensing channels

Organism: Homo sapiens
Source: Reactome R-HSA-2672351

Ion channels that mediate sensations such as pain, warmth, cold, taste pressure and vision. Channels that mediate these sensations include acid-sensing ion channels (ASICs) (Wang & Xu 2011, Qadri et al. 2012, Deval et al. 2010) and the transient receptor potential channels (TRPCs) (Takahashi et al. 2012, Numata et al. 2011 in "TRP Channels" Zhu, MX editor, CRC Press, 2011, Ramsey et al. 2006, Montell 2005). Many channels are sensitive to changes in calcium (Ca2+) levels, both inside and outside the cell. Examples are protein tweety homologs 2 and 3 (TTYH2, 3) (Suzuki 2006), bestrophins 1-4 (BEST1-4) (Sun et al. 2002, Tsunenari et al. 2003, Kunzelmann et al. 2009, Hartzell et al. 2008) and ryanodine receptor tetramers (RYRs) (Beard et al. 2009).
PMID: 16460286, 19278523, 22934072, 20807551, 11904445, 15728426, 18391176, 21932071, 12907679, 22277752, 19783045, 16219661

Part of: Ion channel transport
Contains the pathways:
- TRP channels

Steps, following the curated links (steps without a link are placed after those that make their inputs):

1. ASIC trimers bind H+
Reaction: ASIC trimers [plasma membrane] + H+ [extracellular region] -> ASIC trimers:H+ [plasma membrane]
Acid-sensing ion channels 1, 2, 3 and 5 (ASIC1, 2, 3 and 5, aka amiloride-sensitive cation channels) are homotrimeric, multi-pass membrane proteins which can transport sodium (Na+) when activated by extracellular protons. Members of the ASIC family are sensitive to amiloride and function in neurotransmission. The encoded proteins function in learning, pain transduction, touch sensation, and development of memory and fear. Many neuronal diseases cause acidosis, accompanied by pain and neuronal damage; ASICs can mediate the pathophysiological effects seen in acidiosis (Wang & Xu 2011, Qadri et al. 2012). The diuretic drug amiloride inhibits these channels, resulting in analgesic effects. NSAIDs (nonsteroidal anti-inflammatory drugs) can also inhibit ASICs to produce analgesia (Voilley et al. 2001). ASICs are also partially permeable to Ca2+, Li+ and K+ (not shown here). ASIC1 and 2 are expressed mostly in brain (Garcia-Anoveros et al. 1997, Price et al. 1996), ASIC3 is strongly expressed in testis (de Weille et al. 1998, Ishibashi & Marumo 1998) and ASIC5 is found mainly in intestine (Schaefer et al. 2000). ASIC4 subunits do not form functional channels and it's activity is unknown. It could play a part in regulating other ASIC activity (Donier et al. 2008).
Where:
  ASIC trimers = any of ASIC1 trimer, ASIC2 trimer, ASIC3 trimer, ASIC5 trimer
  ASIC1 trimer = complex of 3 ASIC1
  ASIC2 trimer = complex of 3 ASIC2
  ASIC3 trimer = complex of 3 ASIC3
  ASIC5 trimer = complex of 3 ASIC5
  ASIC trimers:H+ = any of ASIC1 trimer:H+, ASIC2 trimer:H+, ASIC3 trimer:H+, ASIC5 trimer:H+
  ASIC1 trimer:H+ = complex of H+, 3 ASIC1
  ASIC2 trimer:H+ = complex of 3 ASIC2, H+
  ASIC3 trimer:H+ = complex of 3 ASIC3, H+
  ASIC5 trimer:H+ = complex of 3 ASIC5, H+
PMID: 11588175, 21932071, 9571199, 9037075, 8626462, 9744806, 10767424, 22277752, 18662336
Leads to: step 2

2. ASIC trimers:H+ transport extracellular Na+ to cytosol
Reaction: Na+ [extracellular region] -> Na+ [cytosol]
Catalyst: ASIC trimers:H+ [plasma membrane], pH-gated monoatomic ion channel activity
Inhibited by: NSAID [extracellular region] | ASIC4 [plasma membrane] | amiloride [extracellular region]
Acid-sensing ion channels 1, 2, 3 and 5 (ASIC1, 2, 3 and 5, aka amiloride-sensitive cation channels) are homotrimeric, multi-pass membrane proteins which can transport sodium (Na+) when activated by extracellular protons. Members of the ASIC family are sensitive to amiloride and function in neurotransmission. The encoded proteins function in learning, pain transduction, touch sensation, and development of memory and fear. Many neuronal diseases cause acidosis, accompanied by pain and neuronal damage; ASICs can mediate the pathophysiological effects seen in acidiosis (Wang & Xu 2011, Qadri et al. 2012). The diuretic drug amiloride inhibits these channels, resulting in analgesic effects. NSAIDs (Nonsteroidal anti-inflammatory drugs) can also inhibit ASICs to produce analgesia (Voilley et al. 2001). ASICs are also partially permeable to Ca2+, Li+ and K+ (not shown here). ASIC1 and 2 are expressed mostly in brain (Garcia-Anoveros et al. 1997, Price et al. 1996), ASIC3 is strongly expressed in testis (de Weille et al. 1998, Ishibashi & Marumo 1998) and ASIC5 is found mainly in intestine (Schaefer et al. 2000). ASIC4 subunits do not form functional channels and it's activity is unknown. It could play a part in regulating other ASIC activity (Donier et al. 2008).
Where:
  NSAID = non-steroidal anti-inflammatory drug
  amiloride = amiloride [Guide to Pharmacology:2421]
PMID: 11588175, 21932071, 9571199, 9037075, 8626462, 9744806, 10767424, 22277752, 18662336

3. ASICs bind STOML3, (STOM)
Reaction: ASIC trimers:H+ + STOML3, (STOM) -> ASIC trimers:H+:STOML3,(STOM)
Takes place in: plasma membrane
Stomatin (STOM) and Stomatin-like protein 3 (STOML3) are accessory proteins for the ASIC channels (Zeng et al. 2014). STOML3 and stomatin are expressed by primary sensory neurons of the dorsal root ganglia (DRG) (Mannsfeldt et al. 1999, Wetzel et al. 2007) and regulate mechanoreceptor sensitivity in mice (Wetzel et al. 2007, Martinez-Saldago et al. 2007). STOML3 and to a lesser extent STOM can modulate the gating of ASICs (Price et al. 2004, Wetzel et al. 2007). STOML3 can bind ASIC1a, 1b, 2a, 2b, 3 and 4 (Lapatsina et al. 2012) . The function of STOML3 may be to prime the transduction complex for insertion into the plasma membrane (Lapatsina et al. 2012). Alternatively, STOML3 may control membrane mechanics by binding cholesterol to tune the sensitivity of mechano-gated channels(Qi et al. 2015).
Where:
  STOML3, (STOM) = any of STOML3, STOM
  ASIC trimers:H+:STOML3,(STOM) = complex of ASIC trimers:H+, STOML3, (STOM)
PMID: 26443885, 15471860, 25483283, 17942620, 22773952, 10383825

4. CLCAs self cleave
Reaction: CLCAs -> N-terminus CLCAs + C-terminus CLCAs
Takes place in: plasma membrane
Catalyst: CLCAs, metalloendopeptidase activity (EC 3.4.24.-)
Positive regulators: Ca2+ [cytosol]
Calcium-activated chloride channel regulators 1,2,3P and 4 (CLCA1,2,3P and 4), originally named as CLCAs based on the observation that overexpression of them all induced chloride current in response to cytosolic calcium flux. More recent evidence points to them being secreted proteins (Gibson et al. 2005) and being responsible for chloride channel modulation rather that forming chloride channels per se (Hamann et al. 2009). CLCA1 has been found to be overexpressed in aiways of patients suffering from asthma and chronic obstructive pulmonary disease (Hoshino et al. 2002, Toda et al. 2002, Kamada et al. 2004). All CLCAs contain a consensus cleavage motif which is recognised by an internal zincin metalloprotease domain within the N terminus. Self-proteolysis within the secretory pathway yields N- and C-terminal fragments, a step critical for CLCA activation of calcium-activated chloride channels (CaCCs) mediated through the N-terminal fragment (Yurtsever et al. 2012).
Where:
  CLCAs = any of CLCA1, CLCA2, CLCA4
  N-terminus CLCAs = any of CLCA1 (22-?), CLCA2 (32-?), CLCA4 (22-?)
  C-terminus CLCAs = any of CLCA1 (?-914), CLCA2 (?-943), CLCA4 (?-919)
PMID: 15919655, 19307298, 11842292, 11956057, 23112050, 15318163

5. BESTs transport cytosolic Cl- to extracellular region
Reaction: Cl- [cytosol] -> Cl- [extracellular region]
Catalyst: BESTs [plasma membrane], chloride channel activity
Positive regulators: Ca2+ [cytosol] | N-terminus CLCAs [plasma membrane]
Bestrophins 1-4 (BEST1-4, aka vitelliform macular dystrophy proteins) mediate cytosolic Cl- efflux across plasma membranes. This transport is sensitive to intracellular Ca2+ concentrations (Sun et al. 2002, Tsunenari et al. 2003). Mutations in bestrophins that impair their function are implicated in macular degeneration in the eye. Defects in BEST1 cause vitelliform macular dystrophy (BVMD, Best's disease, MIM:153700), an autosomal dominant form of macular degeneration that usually begins in childhood and is characterized lesions due to abnormal accumulation of lipofuscin within and beneath retinal pigment epithelium (RPE) cells (Marquardt et al. 1998, Petrukhin et al. 1998). All CLCAs contain a consensus cleavage motif which is recognised by an internal zincin metalloprotease domain within the N terminus. Self-proteolysis within the secretory pathway yields N- and C-terminal fragments, a step critical for CLCA activation of calcium-activated chloride channels (CaCCs) mediated through the N-terminal fragment (Yurtsever et al. 2012).
Where:
  BESTs = any of BEST1, BEST2, BEST3, BEST4
PMID: 9700209, 12907679, 11904445, 9662395

6. ANOs transport cytosolic Cl- to extracellular region
Reaction: Cl- [cytosol] -> Cl- [extracellular region]
Catalyst: ANOs [plasma membrane], chloride channel activity
Positive regulators: N-terminus CLCAs [plasma membrane] | Ca2+ [cytosol]
Calcium-activated chloride channels (CaCCs) are ubiquitously expressed and implicated in physiological processes such as sensory transduction, fertilization, epithelial secretion, and smooth muscle contraction. The anoctamin family of transmembrane proteins (ANO, TMEM16) belong to CaCCs and have been shown to transport Cl- ions when activated by intracellular Ca2+ (Galietta 2009, Huang et al. 2012). There are currently 10 members, ANO1-10, all having a similar structure, with eight putative transmembrane domains and cytosolic amino- and carboxy-termini. ANO1 and 2 possess Ca2+ activated Cl- transport activity (Yang et al. 2008, Scudieri et al. 2012) while the remaining members also show some demonstrable activity (Tian et al. 2012). All CLCAs contain a consensus cleavage motif which is recognised by an internal zincin metalloprotease domain within the N terminus. Self-proteolysis within the secretory pathway yields N- and C-terminal fragments, a step critical for CLCA activation of calcium-activated chloride channels (CaCCs) mediated through the N-terminal fragment (Yurtsever et al. 2012).
Where:
  ANOs = any of ANO1, ANO10, ANO2, ANO3, ANO4, ANO5, ANO6, ANO7, ANO8(1-1232), ANO9
PMID: 21984732, 20006941, 22946059, 22090471, 18724360

7. ANO1 transports cytosolic Cl- to extracellular region
Reaction: Cl- [cytosol] -> Cl- [extracellular region]
Catalyst: ANO1 dimer [plasma membrane], chloride channel activity
Positive regulators: N-terminus CLCAs [plasma membrane] | Ca2+ [cytosol]
Calcium-activated chloride channels (CaCCs) are ubiquitously expressed and implicated in physiological processes such as sensory transduction, fertilization, epithelial secretion, and smooth muscle contraction. The anoctamin family of transmembrane proteins (ANO, TMEM16) belong to CaCCs and have been shown to transport Cl- ions when activated by intracellular Ca2+ (Galietta 2009, Huang et al. 2012). ANO1 and 2 possess Ca2+ activated Cl- transport activity (Yang et al. 2008, Scudieri et al. 2012) while the remaining members also show some demonstrable activity (Tian et al. 2012). All CLCAs contain a consensus cleavage motif which is recognised by an internal zincin metalloprotease domain within the N terminus. Self-proteolysis within the secretory pathway yields N- and C-terminal fragments, a step critical for CLCA activation of calcium-activated chloride channels (CaCCs) mediated through the N-terminal fragment (Yurtsever et al. 2012).
Where:
  ANO1 dimer = complex of 2 ANO1
PMID: 21984732, 20006941, 22946059, 22090471, 18724360

8. TTYH2/3 transport cytosolic Cl- to extracellular region
Reaction: Cl- [cytosol] -> Cl- [extracellular region]
Catalyst: TTYH2/3 [plasma membrane], chloride channel activity
Positive regulators: Ca2+ [cytosol] | N-terminus CLCAs [plasma membrane]
Human homologues 2 and 3 (TTYH2 and 3) mediate the efflux of Cl- from cells in response to the increase in intracellular Ca2+ levels (Suzuki & Mizuno 2004, Suzuki 2006). All CLCAs contain a consensus cleavage motif which is recognised by an internal zincin metalloprotease domain within the N terminus. Self-proteolysis within the secretory pathway yields N- and C-terminal fragments, a step critical for CLCA activation of calcium-activated chloride channels (CaCCs) mediated through the N-terminal fragment (Yurtsever et al. 2012).
Where:
  TTYH2/3 = any of TTYH3, TTYH2
PMID: 15010458, 16219661

9. CLCN4/5/6 exchange Cl- for H+
Reaction: Cl- [endosome lumen] + H+ [cytosol] -> H+ [endosome lumen] + Cl- [cytosol]
Catalyst: CLCN4/5/6 [endosome membrane], antiporter activity
The H+/Cl- exchange transporters CLCN4 (Kawasaki et al. 1999, Zdebik et al. 2008), CLCN5 (Zdebik et al. 2008) and CLCN6 (Neagoe et al. 2010) mediate the exchange of endosomal Cl- for cytosolic H+ across endosomal membranes, contributing to the acidification of endosomes.
Where:
  CLCN4/5/6 = any of CLCN4, CLCN5, CLCN6
PMID: 20466723, 10564087, 18063579

10. SLC17A3-2 transports cytosolic urate to extracellular region
Reaction: urate [cytosol] -> urate [extracellular region]
Catalyst: SLC17A3(1-498) [plasma membrane], urate transmembrane transporter activity
Human serum urate levels are largely maintained by its reabsorption and secretion in the kidney. Loss of this maintenance can elevate urate levels leading to gout, hypertension, and various cardiovascular diseases. Renal urate reabsorption is controlled via two proximal tubular urate transporters; apical SLC22A12 (URAT1) and basolateral SLC2A9 (URATv1, GLUT9). On the other hand, urate secretion is mediated by the orphan sodium phosphate transporter 4 isoform 2 (SLC17A3, NPT4 isoform 2). It is mainly expressed at the apical side of renal tubules and functions as a voltage-driven urate transporter (Jutabha et al. 2010).
Genetic variations in SLC17A3 influence the variance in serum uric acid concentrations and define the serum uric acid concentration quantitative trait locus 4 (UAQTL4; MIM:612671). Excess serum urate (hyperuricemia) can lead to the development of gout, characterized by tissue deposition of monosodium urate crystals.
Where:
  urate = 7,9-dihydro-1H-purine-2,6,8(3H)-trione
PMID: 20810651

11. TPCN1/2 transport lysosomal Ca2+ to cytosol
Reaction: Ca2+ [lysosomal lumen] -> Ca2+ [cytosol]
Catalyst: TPCN1/2 [lysosomal membrane], NAADP-sensitive calcium-release channel activity
Positive regulators: NAADP [cytosol]
Calcium (Ca2+) can be mobilised from intracellular stores by the presence of nicotinic acid adenine dinucleotide phosphate (NAADP). Two pore calcium channel proteins 1 and 2 (TPCN1 and 2) are expressed on endosomal (not shown here) and lysosomal membranes and mediate the mobilization of Ca2+ from these organelles when activated by NAADP (Brailoiu et al. 2009, Calcraft et al. 2009).
Where:
  TPCN1/2 = any of TPCN1, TPCN2
  NAADP = nicotinic acid-adenine dinucleotide phosphate
PMID: 19620632, 19387438

12. SCNN channels transport extracellular Na+ to cytosol
Reaction: Na+ [extracellular region] -> Na+ [cytosol]
Catalyst: SCNN channels [plasma membrane], ligand-gated sodium channel activity
Inhibited by: amiloride [extracellular region]
Amiloride-sensitive sodium channels (SCNNs, aka ENaCs, epithelial Na+ channels, non voltage-gated sodium channels) belong to the epithelial Na+ channel/degenerin (ENaC/DEG) protein family and mediate the transport of Na+ (and associated water) through the apical membrane of epithelial cells in kidney, colon and lungs. This makes SCNNs important determinants of systemic blood pressure. The physiological activator for SCNNs is unknown but as they belong in the same family as acid-sensitive ion channels (ASICs, which are mediated by protons), these may also be the activating ligands for SCNNs. SCNNs are probable heterotrimers comprising an alpha (or interchangeable delta subunit), beta and gamma subunit (Horisberger 1998).
Where:
  SCNN channels = complex of SCNN1G, SCNN1A/1D, SCNN1B
  SCNN1A/1D = any of SCNN1A, SCNN1D
PMID: 9719863, 28790369
Leads on, in another pathway, to: CALHM1:CALHM3 transports ATP from the cytosol to the extracellular region (in Sensory perception of sweet, bitter, and umami (glutamate) taste)

13. SLC9B2 exchanges Na+ for H+
Reaction: Na+ [mitochondrial intermembrane space] + H+ [mitochondrial matrix] -> H+ [mitochondrial intermembrane space] + Na+ [mitochondrial matrix]
Catalyst: SLC9B2 dimer [mitochondrial inner membrane], sodium:proton antiporter activity (active unit: SLC9B2)
The widely expressed mitochondrial sodium/hydrogen exchanger 9B2 (SLC9B2, aka NHA2) mediates the exchange of Na+ for H+ across the inner mitochondrial membrane. (SLC9B2 also mediates Li+/H+ exchange, annotated as a separate reaction.) This transport is thought to play a role in salt homeostasis and pH regulation in humans (Fuster et al. 2008; Xiang et al. 2007).
The close similarity between SLC9B2 protein and NhaA, its E. coli ortholog, which mediates electrogenic transport of these ions (Taglicht et al. 1993), suggested that SLC9B2 transport might likewise be electrogenic (Xiang et al. 2007). Later work, however, indicates that SLC9B2 mediates the exchange of a single metal ion for a single proton (Uzdavinys et al. 2017).
Mass spectroscopic studies suggest that SLC9B2 exists as a homodimer (Landreh et al. 2017).
Where:
  SLC9B2 dimer = complex of 2 SLC9B2
PMID: 8383669, 18000046, 28071645, 28154142, 18508966

14. CLCN7:OSTM1 exchanges Cl- for H+
Reaction: Cl- [lysosomal lumen] + H+ [cytosol] -> H+ [lysosomal lumen] + Cl- [cytosol]
Catalyst: CLCN7:OSTM1 [lysosomal membrane], antiporter activity
Chloride channel 7 comprises H+/Cl- exchange transporter 7 (CLCN7) and osteopetrosis-associated transmembrane protein 1 (OSTM1) (Leisle et al. 2011). This complex localises to the lysosomal membrane where it mediates the exchange of Cl- and H+ ions, perhaps playing a role in the acidification of the lysosome (Graves et al. 2008).
Defects in CLCN7 cause osteopetrosis autosomal recessive types 2 and 4 (OPTB2, MIM:166600 and OPTB4, MIM:611490) (Frattini et al. 2003, Pangrazio et al. 2010). Defects in OSTM1 cause osteopetrosis autosomal recessive type 5 (OPTB5, MIM:259720) (Pangrazio et al. 2006).
Where:
  CLCN7:OSTM1 = complex of CLCN7, OSTM1
PMID: 21527911, 16813530, 18449189, 14584882, 19953639

15. RAF1:SGK:TSC22D3:WPP ubiquitinates SCNN channels
Reaction: SCNN channels [plasma membrane] + ATP [cytosol] + 6 ubiquitin [cytosol] -> Ub-SCNN channels [plasma membrane] + ADP [cytosol] + Pi [plasma membrane]
Catalyst: RAF1:SGK:TSC22D3:WPP [cytosol], ubiquitin-protein transferase activity (active unit: WPP1/NEDD4L) (EC 6.3.2.19)
Positive regulators: WNKs [cytosol]
Amiloride-sensitive sodium channels (SCNNs, aka ENaCs, epithelial Na+ channels, non voltage-gated sodium channels) comprises three subunits (alpha, beta and gamma) and plays an essential role in Na+ and fluid absorption in the kidney, colon and lung. The number of channels at the cell's surface (consequently its function) can be regulated. This is achieved by ubiquitination of SCNN via E3 ubiquitin-protein ligases (NED4L and WPP1) (Staub et al. 2000, Farr et al. 2000). NED4L/WPP1 is found in a signaling complex including Raf1 (RAF proto-oncogene serine/threonine-protein kinase), SGK (serum/glucocorticoid-regulated kinase) and GILZ (glucocorticoid-induced leucine zipper protein, TSC22D3) (Soundararajan et al. 2009). Ubiquitinated SCNN (Ub-SCNN) is targeted for degradation so a lesser number of channels are present at the cell surface, reducing the amount of Na+ absorption. Proline-rich sequences at the C-terminus of SCNNs include the PY motif containing a PPxY sequence. PY motifs bind WW domains of NED4L/WPP1. Protein kinases with no lysine K (WNKs) can activate SCNN activity by interacting non-enzymatically with the signaling complex, specifically SGK although the mechanism is unknown (Heise et al. 2010).
Where:
  ubiquitin = any of RPS27A(1-76), UBA52(1-76), UBB(1-76), UBB(77-152), UBB(153-228), UBC(1-76), UBC(77-152), UBC(153-228), UBC(229-304), UBC(305-380), UBC(381-456), UBC(457-532), UBC(533-608), UBC(609-684)
  Ub-SCNN channels = complex of Ub-SCNN1G, SCNN1B, Ub-SCNN1A/SCNN1D
  Ub-SCNN1G: with ubiquitinylated lysine
  Ub-SCNN1A/SCNN1D = any of Ub-SCNN1A, SCNN1D
  Ub-SCNN1A: with ubiquitinylated lysine
  RAF1:SGK:TSC22D3:WPP = complex of WPP1/NEDD4L, SGK1/2/3, RAF1, TSC22D3
  WPP1/NEDD4L = any of NEDD4L, WWP1
  SGK1/2/3 = any of SGK1, SGK2, SGK3
  WNKs = any of WNK1, WNK2, WNK3, WNK4
PMID: 10720933, 20525693, 10642508, 19380724, 17381423

16. UNC79:UNC80:NALCN transports Na+ extracellular region to cytosol
Reaction: Na+ [extracellular region] -> Na+ [cytosol]
Catalyst: NALCN:UNC79:UNC80 [plasma membrane], sodium channel activity (active unit: NALCN)
Inhibited by: Ca2+ [cytosol]
The sodium leak channel non-selective protein NALCN, a nonselective cation channel, forms the background Na+ leak conductance and controls neuronal excitability (Lu et al. 2007, Ren 2011). Mice with mutant NALCN have a severely disrupted respiratory rhythm and die within 24 hours of birth. Calcium (Ca2+) influences neuronal excitability via the NALCN:UNC79:UNC80 complex, with high Ca2+ concentrations inhibiting transport of Na+ (Lu et al. 2010). Mutations in human NALCN lead to complex neurodevelopmental syndromes, including infantile hypotonia with psychomotor retardation and characteristic facies (IHPRF) and congenital contractures of limbs and face, hypotonia and developmental delay (CLIFAHDD) (Bouasse et al. 2019).
Where:
  NALCN:UNC79:UNC80 = complex of UNC79, NALCN, UNC80
PMID: 17448995, 31409833, 22196327, 21040849

17. ASIC3 channel blockers bind ASIC3 trimer
Reaction: ASIC3 channel blockers [extracellular region] + ASIC3 trimer [plasma membrane] -> ASIC3 trimer:ASIC3 channel blockers [plasma membrane]
Acid-sensing ion channels 1, 2, 3 and 5 (ASIC1, 2, 3 and 5, aka amiloride-sensitive cation channels) are a subfamily of the ENaC/Deg superfamily of ion channels. ASICs are low pH-activated Na+-permeable ion channels that are widely expressed in the central and peripheral nervous systems. ASICs act as pH sensors, leading to neuronal excitation when the pH drops. ASICs play important roles in mediating pain sensation in conditions such as stroke, inflammation, arthritis, cancer and migraine. They may additionally control the adverse behavioral and emotional symptoms of chronic pain such as anxiety and depression. ASIC3 channels are mainly expressed in the peripheral nervous system and inhibition of activity of these channels by ASIC3 channel blockers could be a promising tool for pain relief.
The diuretic amiloride, a nonspecific blocker of sodium channels, is a well-known drug that possesses a nonspecific inhibitory effect on ASICs (Ugawa et al. 2002).
Where:
  ASIC3 channel blockers = any of amiloride, aspirin, GP-45840, FUT-175
  aspirin = aspirin [Guide to Pharmacology:4139]
  GP-45840 = diclofenac [Guide to Pharmacology:2714]
  FUT-175 = nafamostat [Guide to Pharmacology:4262]
  ASIC3 trimer:ASIC3 channel blockers = complex of ASIC3 channel blockers, ASIC3 trimer
PMID: 11588175, 12393854

18. CLCN1/2/KA/KB transport cytosolic Cl- to extracellular region
Reaction: Cl- [cytosol] -> Cl- [extracellular region]
Catalyst: CLCN1/2/KA/KB [plasma membrane], voltage-gated chloride channel activity
Chloride channel proteins 1, 2, Ka and Kb (CLCN1, 2, KA, KB) can mediate Cl- influx across the plasma membrane of almost all cells. CLCN1 is expressed mainly on skeletal muscle where it is involved in the electrical stability of the muscle. CLCN1 is thought to function in a homotetrameric form (Steimeyer et al. 1994). CLCN2 is ubiquitously expressed, playing a role in the regulation of cell volume (Cid et al. 1995, Niemeyer et al. 2009). Defects in CLCN1 cause myotonia congenita, an autosomal dominant disease (MCD aka Thomsen disease, MIM:160800). It is characterized by muscle stiffness due to delayed relaxation, resulting from membrane hyperexcitability (Meyer-Kleine et al. 1995, Steimeyer et al. 1994). Defects in CLCN1 also cause autosomal recessive myotonia congenita (MCR aka Becker disease, MIM:255700) (Koch et al. 1992, Meyer-Kleine et al. 1995), a nondystrophic skeletal muscle disorder characterized by muscle stiffness and an inability of the muscle to relax after voluntary contraction. Becker disease is more common and more severe than Thomsen disease.
CLCNKA and B (Kieferle et al. 1994) are predominantly expressed in distal nephron segments of the kidney (Takeuchi et al. 1995) and the inner ear (Estevez et al. 2001, Schlingmann et al. 2004). They are tightly associated with their essential beta subunit barttin (BSND), requiring it to be fully functional channels (Fischer et al. 2010, Scholl et al. 2006). These channels bound to BSND are essential for renal Cl- reabsorption (Waldegger & Jentsch 2000) and K+ recycling in the inner ear (Estevez et al. 2001). Defects in CLCNKA and B cause Bartter syndrome type 4B (BS4B; MIM:613090) characterized by impaired salt reabsorption and sensorineural deafness (Schlingmann et al. 2004, Nozu et al. 2008). Defects in BSND cause Bartter syndrome type 4A (BS4A aka infantile Bartter syndrome with sensorineural deafness; MIM:602522) characterized by impaired salt reabsorption in the thick ascending loop of Henle and sensorineural deafness (Birkenhager et al. 2001, Nozu et al. 2008).
Where:
  CLCN1/2/KA/KB = any of CLCN1, CLCN2, CLCNKA:BSND, CLCNKB:BSND
  CLCNKA:BSND = complex of CLCNKA, BSND
  CLCNKB:BSND = complex of CLCNKB, BSND
PMID: 7795595, 16849430, 10831588, 15044642, 1379744, 20538786, 8544406, 8533761, 8112288, 8041726, 18310267, 19153159, 11687798, 11734858

19. BESTs transport cytosolic HCO3- to extracellular region
Reaction: HCO3- [cytosol] -> HCO3- [extracellular region]
Catalyst: BESTs [plasma membrane], bicarbonate transmembrane transporter activity
Many Cl- channels such as CFTR, ClC, CaCC, and ligand-gated anion channels are permeable to bicarbonate (HCO3-) which is an important anion in the regulation of pH. Many tissues, including retinal pigment epithelium (RPE), utilize HCO3- transporters to mediate transport of HCO3-. Bestrophns 1-4 (BEST1-4, aka vitelliform macular dystrophy proteins) have high permeability to HCO3- (Hu & Hartzell 2008). Defective BEST1 may play a role in macular degeneration in the eye due to impaired HCO3- and Cl- conductance (Hu & Hartzell 2008).
Where:
  HCO3- = hydrogencarbonate
PMID: 18400985

20. RYR tetramers transport Ca2+ from sarcoplasmic reticulum lumen to cytosol
Reaction: Ca2+ [sarcoplasmic reticulum lumen] -> Ca2+ [cytosol]
Catalyst: RYR tetramer:FKBP1B tetramer:CASQ polymer:TRDN:junctin [sarcoplasmic reticulum membrane], calcium-induced calcium release activity (active unit: RYR tetramers)
Positive regulators: SRI [sarcoplasmic reticulum membrane] | ATP [cytosol] | Ca2+ [cytosol]
Inhibited by: CLIC2 [cytosol] | CALM1 [cytosol]
Ryanodine receptors (RYRs) are located in the sarcoplasmic reticulum (SR) membrane and mediate the release of Ca2+ from intracellular stores during excitation-contraction (EC) coupling in both cardiac and skeletal muscle. RYRs are the largest known ion channels (>2MDa) and are functional in their homotetrameric forms. There are three mammalian isoforms (RYR1-3); RYR1 is prominent in skeletal muscle (Zorzato et al. 1990), RYR2 in cardiac muscle (Tunwell et al. 1996) and RYR3 is found in the brain (Nakashima et al. 1997, Lanner et al. 2010). The function of RYRs are controlled by peptidyl-prolyl cis-trans isomerase (FKBP1B), intracellular Ca2+-binding proteins calsequestrin 1 and 2 (CASQ1 and 2) and the anchoring proteins triadin (TRDN) and junctin. Together, they make up the Ca2+-release complex. CASQ1 and 2 buffer intra-SR Ca2+ stores in skeletal muscle and cardiac muscle respectively (Fujii et al. 1990, Kim et al. 2007). When Ca2+ concentrations reach 1mM, CASQs polymerise (Kim et al. 2007) and can attach to one end of RYRs, mediated by anchoring proteins TRDN and junctin (Taske et al. 1995). By sequestering Ca2+ ions, CASQs can inhibit RYRs function (Beard et al. 2004, Beard et al. 2009a, Beard et al. 2009b).
A member of the intracellular Cl- channel protein family, CLIC2, has also been determined to inhibit RYR-mediated Ca2+ transport (Board et al. 2004), potentially playing a role in the homeostasis of Ca2+ release from intracellular stores. Inhibition is thought to be via reducing activation of the channels by their primary endogenous cytoplasmic ligands, ATP and Ca2+ (Dulhunty et al. 2005). Protein kinase A (PKA) phosphorylation of RYR2 dissociates FKBP1B and results in defective channel function (Marx et al. 2000). The penta-EF hand protein sorcin (SRI) can modulate Ca2+-induced calcium-release in the heart via the interaction with several Ca2+ channels such as RYRs. A natural ligand, F112L, impairs this modulating activity (Franceschini et al. 2008). Calmodulin (CALM1) is considered a gatekeeper of RYR2. CALM1 acts directly by binding to RYR2 at residues 3583–3603, inhibiting RYR2 both at physiological and higher, pathological Ca2+ concentrations (Smith et al. 1989, Ono et al. 2010).
Where:
  RYR tetramer:FKBP1B tetramer:CASQ polymer:TRDN:junctin = complex of FKBP1B tetramer, ASPH, TRDN, RYR tetramers, CASQ polymer
  FKBP1B tetramer = complex of 4 FKBP1B
  RYR tetramers = any of RYR1 tetramer, RYR2 tetramer, RYR3 tetramer
  RYR1 tetramer = complex of 4 RYR1
  RYR2 tetramer = complex of 4 RYR2
  RYR3 tetramer = complex of 4 RYR3
  CASQ polymer = any of CASQ1 polymer, CASQ2 polymer
PMID: 2298749, 20388639, 20961976, 8809036, 9395096, 19278523, 19434403, 2321095, 2536303, 7588753, 15050380, 17881003, 17699613, 15916532, 15147738, 10830164

21. SLC17A3-1 cotransports extracellular Na+ and Pi to cytosol
Reaction: Na+ [cytosol] + Pi [cytosol] -> Na+ [endoplasmic reticulum lumen] + Pi [endoplasmic reticulum lumen]
Catalyst: SLC17A3-1 [endoplasmic reticulum membrane], sodium:phosphate symporter activity
The microsomal Na+/(PO4)3- transporter isoform 1 (SLC17A3, NPT4 isoform 1) is a member of the anion-cation symporter family. It is expressed in liver, kidney and intestine and may function as a cotransporter of sodium (Na+) and phosphate ((PO4)3- or Pi) across the ER membrane (Melis et al. 2004).
PMID: 15505377

22. SLC9B1/C2 exchange Na+ for H+
Reaction: Na+ [extracellular region] + H+ [cytosol] -> Na+ [cytosol] + H+ [extracellular region]
Catalyst: SLC9B1/C2 [plasma membrane], sodium:proton antiporter activity
The sodium/hydrogen exchanger 9B1 (SLC9B1 aka Na+/H+ exchanger like domain containing 1, NHEDC1) is specifically expressed on the plasma membrane of the testis and may be implicated in infertility (Ye et al. 2006). Sodium/hydrogen exchanger 9C2 (SLC9C2), also localized to the plasma membrane, may be involved in pH regulation although this protein has not been fully characterized.
Where:
  SLC9B1/C2 = any of SLC9B1, SLC9C2
PMID: 16850186

23. TTYH1 transports cytosolic Cl- to extracellular region
Reaction: Cl- [cytosol] -> Cl- [extracellular region]
Catalyst: TTYH1-3 [plasma membrane], chloride channel activity
Protein tweety homolog 1 (TTYH1) has 5 isoforms. Isoform 3 (Campbell et al. 2000) mediates the Ca+-independent efflux of Cl- across plasma membranes (Suzuki & Mizuno 2004, Suzuki 2006).
PMID: 15010458, 10950931, 16219661

24. CLCN3 exchanges Cl- for H+
Reaction: Cl- [late endosome lumen] + H+ [cytosol] -> Cl- [cytosol] + H+ [late endosome lumen]
Catalyst: CLCN3 [late endosome membrane], antiporter activity
The H+/Cl- exchange transporter CLCN3 (Borsani et al. 1995) mediates the exchange of endosomal Cl- for cytosolic H+ across late endosomal membranes, contributing to the acidification of endosomes. The activity of CLCN3 is inferred from experiments in mice (Stobrawa et al. 2001, Hara-Chikuma et al. 2005).
PMID: 11182090, 7665160, 15504734

25. ANO1 inhibitors bind ANO1
Reaction: ANO1 inhibitors [extracellular region] + ANO1 [plasma membrane] -> ANO1:ANO1 inhibitors [plasma membrane]
Calcium-activated chloride channels (CaCCs) are ubiquitously expressed and implicated in physiological processes such as sensory transduction, fertilization, epithelial secretion, and smooth muscle contraction. Anoctamin 1 (ANO1, TMEM16A) is a Ca(2+)-activated Cl(-) channel (CACC) expressed in smooth muscle and epithelial cells and highly expressed in interstitial cells of Cajal throughout the GI tract (Sanders et al. 2012). ANO1, amongst other ion channels, generates electrical activity that drives contractility in the GI tract (Yang et al. 2008, Scudieri et al. 2012). Crofelemer is a purified proanthocyanidin oligomer extracted from the bark latex of Croton lechleri used for the treatment of diarrhoea associated with anti-HIV drugs (Yeo et al. 2013). Crofelemer was found to strongly inhibit the intestinal ANO1 by a voltage-independent inhibition mechanism (Tradtrantip et al. 2010). ANO1 blockers like niflumic acid have been shown to block slow waves, which produce motility, in the human intestine (Sanders et al. 2012). Anthracene-9-carboxylic acid (A9C) is an open ANO1 channel blocker and gating modifier (Ta et al. 2016).
Where:
  ANO1 inhibitors = any of 9AC, crofelemer, niflumic acid
  9AC = 9-anthroic acid [Guide to Pharmacology:4113]
  crofelemer = crofelemer [Guide to Pharmacology:7453]
  niflumic acid = niflumic acid [Guide to Pharmacology:2439]
  ANO1:ANO1 inhibitors = complex of ANO1 inhibitors, ANO1
PMID: 22002868, 21984732, 26359375, 23616951, 19808995, 18724360, 26562072

26. SLC9C1 exchanges Na+ for H+
Reaction: Na+ [extracellular region] + H+ [sperm flagellum] -> H+ [extracellular region] + Na+ [sperm flagellum]
Catalyst: SLC9C1 [ciliary membrane], sodium:proton antiporter activity
The sperm-specific Na+/H+ exchanger SLC9C1 (aka sodium/hydrogen exchanger 10, NHE10) is localized to the flagellar membrane and is involved in pH regulation of spermatozoa required for sperm motility and fertility. The activity of human SLC9C1 is inferred from experiments using mouse Slc9c1 (Wang et al. 2003).
PMID: 14634667

Genes (sub-pathways included) (101): ANO1, ANO10, ANO2, ANO3, ANO4, ANO5, ANO6, ANO7, ANO8, ANO9, ASIC1, ASIC2, ASIC3, ASIC4, ASIC5, ASPH, BEST1, BEST2, BEST3, BEST4, BSND, CALM1, CLCA1, CLCA2, CLCA4, CLCN1, CLCN2, CLCN3, CLCN4, CLCN5, CLCN6, CLCN7, CLCNKA, CLCNKB, CLIC2, FKBP1B, MCOLN1, MCOLN2, MCOLN3, NALCN, NEDD4L, OSTM1, RAF1, RPS27A, RYR1, RYR2, RYR3, SCNN1A, SCNN1B, SCNN1D, SCNN1G, SGK1, SGK2, SGK3, SLC17A3, SLC9B1, SLC9B2, SLC9C1, SLC9C2, SRI, STOM, STOML3, TPCN1, TPCN2, TRDN, TRPA1, TRPC1, TRPC3, TRPC4, TRPC4AP, TRPC5, TRPC6, TRPC7, TRPM1, TRPM2, TRPM3, TRPM4, TRPM5, TRPM6, TRPM7, TRPM8, TRPV1, TRPV2, TRPV3, TRPV4, TRPV5, TRPV6, TSC22D3, TTYH1, TTYH2, TTYH3, UBA52, UBB, UBC, UNC79, UNC80, WNK1, WNK2, WNK3, WNK4, WWP1